NCBP1: pathway-derived functional interactions
Reactome functional interaction network. Organism: Homo sapiens.

NCBP1 acts on [catalysis, same complex, shared input] ACIN1, AQR, BCAS2, BUD13, BUD31, C9ORF78, CACTIN, CASC3, CCAR1, CCDC12, CDC40, CDC5L, CHERP, CRNKL1, CTNNBL1, CWC15, CWC22, CWC25, CWC27, DDX41, DDX42, DDX46, DHX16, DHX35, DHX38, DHX8, DNAJC8, EIF4A3, FAM32A, FAM50A, GPATCH1, GPKOW, HSPA8, ISY1, LENG1, MAGOH, MAGOHB, MFAP1, NKAP, NSRP1, NXF1, NXF2, NXT1, PHF5A, PLRG1, PNN, PPIE, PPIG, PPIL1, PPIL2, PPIL3, PPIL4, PPP1R8, PPWD1, PRCC, PRKRIP1, PRPF18, PRPF19, PRPF38A, PUF60, RBM17, RBM22, RBM5, RBM8A, RBMX2, RNF113A, RNPS1, SAP18, SDE2, SF3A1, SF3A2, SF3A3, SF3B1, SF3B2, SF3B3, SF3B4, SF3B5, SF3B6, SLU7, SMNDC1, SNIP1, SNRPA1, SNRPB2, SNRPN, SNW1, STEEP1, SYF2, TCERG1, U2SURP, UBL5, UPF3B, WBP4, WDR70, XAB2, YJU2, ZMAT2, ZNF830.
NCBP1 acts on [catalysis, shared input] CWF19L2, GCFC2, TFIP11.
NCBP1 acts on and is acted on by [catalysis, same complex, shared input] DHX15, PQBP1, SNRPB, SNRPD1, SNRPD2, SNRPD3, SNRPE, SNRPF, SNRPG, WBP11.
NCBP1 is acted on by [activation, catalysis, same complex, shared input] PCF11.
NCBP1 is acted on by [activation, same complex, shared input] AAAS, NDC1, NUP107, NUP133, NUP153, NUP155, NUP160, NUP188, NUP205, NUP210, NUP214, NUP35, NUP37, NUP42, NUP43, NUP50, NUP54, NUP58, NUP62, NUP85, NUP88, NUP93, NUP98, POM121, POM121C, PPP2CA, PPP2R1A, PPP2R2A, RAE1, RANBP2, SEC13, SEH1L, TPR, UPF1.
NCBP1 is acted on by [activation] GLE1, SSU72.
NCBP1 is acted on by [catalysis, same complex, shared input] CCNK, CCNT1, CCNT2, CDK9, CLP1, CPSF6, CPSF7, CTDP1, NUDT21.
NCBP1 is acted on by [catalysis] METTL14, METTL3, WTAP.
NCBP1 is functionally linked, without direction, to [activation, inhibition, same complex, shared input] ESRP1, ESRP2, HNRNPA1, HNRNPF, HNRNPH1, HNRNPM, PTBP1, RBFOX2, TIA1, TIAL1.
NCBP1 is functionally linked, without direction, to [same complex, shared input] ALYREF, C1D, CDK7, CHTOP, CPSF1, CPSF2, CPSF3, CPSF4, CSTF1, CSTF2, CSTF2T, CSTF3, DDX23, DDX39A, DDX39B, DDX5, DHX9, DIS3, EFTUD2, EIF4G1, ELL, ELL2, ELL3, ETF1, EXOSC1, EXOSC10, EXOSC2, EXOSC3, EXOSC4, EXOSC5, EXOSC6, EXOSC7, EXOSC8, EXOSC9, FAU, FIP1L1, FUS, GSPT1, GSPT2, GTF2A1, GTF2A2, GTF2B, GTF2E1, GTF2E2, GTF2F1, GTF2F2, HNRNPA2B1, HNRNPA3, HNRNPC, HNRNPD, HNRNPH2, HNRNPK, HNRNPL, HNRNPR, HNRNPU, HTATSF1, ICE1, ICE2, IK, INTS1, INTS10, INTS11, INTS12, INTS13, INTS14, INTS2, INTS3, INTS4, INTS5, INTS6, INTS7, INTS8, INTS9, LSM10, LSM11, LSM2, LSM3, LSM4, LSM5, LSM6, LSM7, LSM8, LUC7L3, MPHOSPH6, MTREX, NABP1, NABP2, NCBP2, NELFA, NELFB, NELFCD, NELFE, PABPC1, PABPN1, PAPOLA, PAPOLG, PCBP1, PCBP2, PDCD7, PHAX, POLDIP3, POLR2A, POLR2B, POLR2C, POLR2D, POLR2E, POLR2F, POLR2G, POLR2H, POLR2I, POLR2J, POLR2K, POLR2L, POU2F1, POU2F2, PPIH, PRP4K, PRPF3, PRPF31, PRPF4, PRPF40A, PRPF6, PRPF8, RBM10, RBM25, RBM26, RBM27, RBM39, RBM42, RBM7, RBMX, RNPC3, RPAP2, RPL10, RPL10A, RPL11, RPL12, RPL13, RPL13A, RPL14, RPL15, RPL17, RPL18, RPL18A, RPL19, RPL21, RPL22, RPL23, RPL23A, RPL24.
NCBP1 is functionally linked, without direction, to [same complex, shared input] RPL26, RPL27, RPL27A, RPL28, RPL29, RPL3, RPL30, RPL31, RPL32, RPL34, RPL35, RPL35A, RPL36, RPL36A, RPL37, RPL37A, RPL38, RPL39, RPL4, RPL41, RPL5, RPL6, RPL7, RPL7A, RPL8, RPL9, RPLP0, RPLP1, RPLP2, RPRD1A, RPRD1B, RPRD2, RPS10, RPS11, RPS12, RPS13, RPS14, RPS15, RPS15A, RPS16, RPS17, RPS18, RPS19, RPS2, RPS20, RPS21, RPS23, RPS24, RPS25, RPS26, RPS27, RPS27A, RPS28, RPS29, RPS3, RPS3A, RPS4X, RPS4Y1, RPS5, RPS6, RPS7, RPS8, RPS9, RPSA, SARNP, SART1, SF1, SLBP, SMG1, SMG5, SMG6, SMG7, SMG8, SMG9, SMU1, SNAPC1, SNAPC2, SNAPC3, SNAPC4, SNAPC5, SNRNP200, SNRNP25, SNRNP27, SNRNP35, SNRNP40, SNRNP48, SNRNP70, SNRPA, SNRPC, SNU13, SP1, SRRM1, SRRM2, SRRT, SRSF1, SRSF10, SRSF11, SRSF12, SRSF2, SRSF3, SRSF4, SRSF5, SRSF6, SRSF7, SRSF8, SRSF9, SUGP1, SUPT4H1, SUPT5H, SYMPK, TAF11, TAF13, TAF5, TAF6, TAF8, TAF9, TBP, THOC1, THOC2, THOC3, THOC5, THOC6, THOC7, TRA2B, TXNL4A, U2AF1, U2AF1L4, U2AF2, UBA52, UPF2, UPF3A, USP39, WDR33, YBX1, YTHDC1, YTHDC2, ZC3H11A, ZC3H18, ZC3H3, ZC3H8, ZCCHC8, ZCRB1, ZMAT5, ZNF143, ZNF473, ZRSR2.
NCBP1 is functionally linked, without direction, to [same complex] CD2BP2, ELAVL1, ELAVL2, HNRNPA0, HNRNPUL1, WDR82, ZC3H4, ZFC3H1.
NCBP1 is functionally linked, without direction, to [shared input] AFF4, CCNH, DCP1A, EAF1, EAF2, ERCC2, ERCC3, GTF2H1, GTF2H2, GTF2H3, GTF2H4, GTF2H5, MLLT1, MLLT3, MNAT1, PNRC2.